# Grainyhead-like transcription factor complex, GRHL2 complex
Organism: Homo sapiens
Complex Portal accession: CPX-2315
Assembly: Homodimer

Transcription factor complex that determines the fate of epithelial cells, binding to cis-regulatory elements and controlling the expression of crucial genes during early embryonic development and tissue homeostasis. The complex controls the expression of a large number of tight-junction and adherens junction transmembrane proteins.

Gene Ontology: sequence-specific double-stranded DNA binding (GO:1990837); RNA polymerase II transcription regulator complex (GO:0090575); positive regulation of transcription by RNA polymerase II (GO:0045944); DNA-binding transcription activator activity, RNA polymerase II-specific (GO:0001228)

Components:
1. GRHL2 (Grainyhead-like protein 2 homolog, UniProt Q6ISB3), 2 copies

Evidence: physical interaction evidence used in manual assertion (ECO:0000353); intact:EBI-42469949
References: PMID 12175488